# Acinar cell-specific C complex
Organism: Mus musculus
Source: CORUM 5.0

Subunits:
- Meis2
- Pbx1
- Pdx1